Organism: Homo sapiens

Ligands in cell-cell communication lists:
- BMP4 (Bone morphogenetic protein 4): listed by ConnectomeDB2025; PMID 31302030
- TGFB1 (Transforming growth factor beta-1 proprotein): listed by ConnectomeDB2025; PMID 31302030

Receptor: CDCP1
Protein name: CUB domain-containing protein 1